MNXR116661: 5-O-(4-coumaroyl)-D-quinate 3'-monooxygenase

Reaction: (E)-4-coumarate (MNXM1370019) + a reduced flavin (MNXM728238) + O2 (MNXM735438) = (E)-caffeate (MNXM1370997) + an oxidized flavin (MNXM729100) + H2O (WATER)
Not balanced or not checked.
Compounds:
- (E)-4-coumarate (MNXM1370019; chebi:12876), C9H7O3, charge -1, SMILES O=C([O-])/C=C/C1=CC=C(O)C=C1
- a reduced flavin (MNXM728238; chebi:62787), C12H11N4O2*, charge 0, SMILES [*]N1C2=CC(C)=C(C)C=C2NC2=C1NC(=O)NC2=O
- O2 (MNXM735438; chebi:15379), O2, charge 0, SMILES O=O
- (E)-caffeate (MNXM1370997; chebi:57770), C9H7O4, charge -1, SMILES O=C([O-])/C=C/C1=CC(O)=C(O)C=C1
- an oxidized flavin (MNXM729100; chebi:60531), C12H8N4O2*, charge -1, SMILES [*]N1C2=CC(C)=C(C)C=C2N=C2C(=O)[N-]C(=O)N=C21
- H2O (WATER; mnx:WATER), H2O, charge 0, SMILES [H]O[H]
EC numbers: 1.14.14.96 (5-O-(4-coumaroyl)-D-quinate 3'-monooxygenase)

The same reaction in each source database:
- MetaCyc RXN-1103: 4-coumarate + a reduced [NADPH-hemoprotein reductase] + dioxygen => trans-caffeate + H2O + an oxidized [NADPH-hemoprotein reductase]
